Type: synthetic organic, approved drug

Targets:
β1-adrenoceptor [ADRB1] (agonist; pEC50 5.0; human; PMID 37656760)
β2-adrenoceptor [ADRB2] (agonist; pEC50 5.0; human; PMID 37656760)
β3-adrenoceptor [ADRB3] (agonist, selective; pEC50 8.7-9.0; human; PMID 26709102, 27965369, 35693456, 37656760)
β3-adrenoceptor [Adrb3] (agonist; pEC50 7.1; rat; PMID 26709102, 27965369)

Ligand: vibegron